Curated chemical-gene interactions, Comparative Toxicogenomics Database
Organism: Electrophorus electricus

The compound results in decreased activity of protein:
- ACHE (PMID 25636489)

Compound: fenchone (MeSH C027327)
